# L-methionine biosynthesis III (HSERMETANA-PWY)

Organism: Pseudomonas aeruginosa PAO1
Source: PAMDB

## Proteins
5-methyltetrahydropteroyltriglutamate--homocysteine methyltransferase (metE, PA1927); homoserine O-acetyltransferase (metX, PA0390)

## Metabolites
Hydrogen ion; coenzyme A; Hydrogen sulfide; acetate; acetyl-CoA; L-Homoserine; L-Methionine; L-Homocysteine; O-acetyl-L-homoserine; N5-methyl--tetrahydropteroyl tri-L-glutamate; tetrahydropteroyl tri-L-glutamate